MNXR137828: 2-keto-4-methylthiobutyrate transamination

Reaction: 4-carbamoyl-2-oxobutanate + L-methionine = 4-methylsulfanyl-2-oxobutanoate + L-glutamine
Not balanced or not checked.

The same reaction in each source database:
- ModelSEED rxn13917 (2-keto-4-methylthiobutyrate transamination; UNK7): L-Glutamine + 4-methylthio 2-oxobutyrate = L-Methionine + 4-carbamoyl-2-oxobutanate
